Organism: Pseudomonas aeruginosa PAO1
Location: Cytoplasmic Membrane
General function: transport, response to stimulus, peptide transport, pyoverdine biosynthetic process
Specific function: ATP binding, ATPase activity, peptide transporter activity, ATPase activity, coupled to transmembrane movement of substances, ATPase activity, coupled to transmembrane movement of substances

Gene Ontology:
Component: membrane; integral component of membrane
Function: ATP binding; ATPase activity; peptide transporter activity; ATPase activity, coupled to transmembrane movement of substances; ATPase activity, coupled to transmembrane movement of substances
Process: transport; response to stimulus; peptide transport; pyoverdine biosynthetic process

Protein: pyoverdine biosynthesis protein PvdE (pvdE, PA2397)